LINC01605 (Homo sapiens): relations recorded in Comparative Toxicogenomics Database

LINC01605 is affected by Lactic Acid [PMID 30851411]; benzo[e]pyrene [PMID 30157460]; bisphenol A [PMID 31715268]; ethanol [PMID 28986285]; methapyrilene [PMID 30157460]; methylisothiazolinone [PMID 31629900]; sodium arsenite [PMID 29301061].